Reaction: CDP-1,2-diacyl-sn-glycerol(20:5(5Z,8Z,11Z,14Z,17Z)/20:5(5Z,8Z,11Z,14Z,17Z)) + diphosphate = 1-5,8,11,14,17-eicosapentaenoyl-2-5,8,11,14,17-eicosapentaenoyl-sn-glycerol-3-phosphate + CTP
Not balanced or not checked.

The same reaction in each source database:
- BiGG: Diphosphate + CDP-1,2-diacyl-sn-glycerol(20:5(5Z,8Z,11Z,14Z,17Z)/20:5(5Z,8Z,11Z,14Z,17Z)) = CTP C9H12N3O14P3 + H+ + 1-5,8,11,14,17-eicosapentaenoyl-2-5,8,11,14,17-eicosapentaenoyl-sn-glycerol-3-phosphate

Names: CDP-diacylglycerol synthase(20:5(5Z,8Z,11Z,14Z,17Z)/20:5(5Z,8Z,11Z,14Z,17Z))

Source identifiers: BiGG CDPDAGS_EPA_EPA_c
MetaNetX MNXR155099
